OFD1 (oral-facial-digital syndrome 1)
Signalling relations curated in SPIKE. Organism: Homo sapiens.

Interacts with: ITGB3BP (Y2H) [PMID 16169070, 17145710]; GPRASP1 (IP) [PMID 16169070]; EIF6 (IP) [PMID 16169070]; CEP126 (Y2H) [PMID 16169070, 17145710]; VOPP1 (Y2H) [PMID 16169070]; LUC7L2 (IP) [PMID 16169070]; CCSER2 (Y2H) [PMID 16169070, 17145710]